# COPS6
Type: protein
Organism: Homo sapiens
Identifier: Q7L5N1
Protein name: COP9 signalosome complex subunit 6

Curated causal relations that act on it:
AKT (protein family: AKT1, AKT2, AKT3) up-regulates COPS6 by phosphorylation at Ser60 (DHWIRMRsQEGRPVQ).
  Evidence (PMID 23095642; Homo sapiens): Mechanistic studies show that akt causes csn6 phosphorylation at ser 60, which, in turn, reduces ubiquitin-mediated protein degradation of csn6.

AKT1 (RAC-alpha serine/threonine-protein kinase) up-regulates COPS6 by phosphorylation at Ser60 (DHWIRMRsQEGRPVQ).
  Evidence (PMID 23095642; Homo sapiens): Mechanistic studies show that akt causes csn6 phosphorylation at ser 60, which, in turn, reduces ubiquitin-mediated protein degradation of csn6.